semiquinone radicals
Mus musculus, Comparative Toxicogenomics Database, MeSH C025232

Interactions in context:
- [MT1 co-treated with Dopamine] results in decreased abundance of semiquinone radicals (PMID 17910954)
